Pyrimidine biosynthesis
The Leishmania donovani UMP Synthase Is Essential for Promastigote Viability and Has an Unusual Tetrameric Structure That Exhibits Substrate-controlled Oligomerization. Jarrod B. French, et al. J Biol Chem. 2011 Jun 10;286(23):20930-20941. PMC3121495, F1

Pyrimidine biosynthesis. A, de novo biosynthetic pathway for pyrimidine biosynthesis. B, organization of genes involved in pyrimidine biosynthesis in humans and Leishmania spp. The genes encoding the enzymes responsible for the first three enzymatic steps (carbamoylphosphate synthetase, aspartate carbamoyltransferase, and dihydroorotase) are shown in blue, the gene for dihydroorotate dehydrogenase is shown in green, and the genes encoding the enzymes responsible for the final two steps (OMPDC and OPRT) are shown in red.
